Induced parturition
Key event 1257, AOP-Wiki

Level of organisation: Individual
Upstream events: increased mantel display; Increased, valve movement; Increase, cilia movement
Downstream events: Decreased, Reproductive Success; Increased, Reproductive Success

Part of:
- 5-hydroxytryptamine transporter inhibition leading to decreased reproductive success and population decline (AOP 203, as key event)
- 5-hydroxytryptamine transporter inhibition leading to increased reproductive success and population increase (AOP 204, as key event)